plutonium citrate
Homo sapiens, Comparative Toxicogenomics Database, MeSH C086408

Effects on cell and tissue processes:
- [Pentetic Acid affects transepithelial transport] which results in increased transport of plutonium citrate, in Lung, Cell Line, Tumor (PMID 33132172)
